Curated chemical-gene interactions, Comparative Toxicogenomics Database
Organism: Homo sapiens

Effects on cell and tissue processes:
- [deoxynivalenol results in increased susceptibility to the compound] which results in decreased positive regulation of cell death, in Liver, Cell Line, Tumor (PMID 28935499)
- the compound promotes the reaction [deoxynivalenol results in decreased positive regulation of cell population proliferation], in Liver, Cell Line, Tumor (PMID 28935499)

Compound: moniliformin (MeSH C008539)
